Type: chemical
Organism: Homo sapiens

Targets:
- [this chemical] down-regulates APP by chemical inhibition. Other

Regulator: 471905-41-6
Identifier: CID:9803433